Main metabolic pathways of G6P in normal (A) and defective G6PT (B) neutrophils
The Physiopathological Role of the Exchangers Belonging to the SLC37 Family. Anna Rita Cappello, et al. Front Chem. 2018;6:122. PMC5913288, F4

Main metabolic pathways of G6P in normal (A) and defective G6PT (B) neutrophils. Schematic cell showing an extended endoplasmic reticulum (ER) and the three major pathways (glycolysis, pentose phosphate pathway, and ER cycling) in which G6P is involved. G6Pase-β and G6PT are embedded in the ER membrane; GLUT 1 is embedded in the plasma membrane. Black arrows indicate metabolic changes due to defective SLC37A4.: G6P, glucose-6-phosphate; G6Pase-β, glucose-6-phosphatase-β; G6PT, glucose-6-phosphate translocase; GLUT 1, glucose transporter 1; P, phosphate; Pi, inorganic phosphate; ATP, adenosine triphosphate; NADPH, nicotinamide adenine dinucleotide phosphate.
